Czech dysplasia
KEGG disease H02071
Category: Congenital malformation

Czech dysplasia is an autosomal-dominant disorder characterized by an early-onset, progressive spondyloarthropathy with normal stature. Shortness of third and/or fourth toes is a frequently observed clinical feature. Czech dysplasia is caused by a specific missense mutation (R275C) in the COL2A1 gene.

Genes
- COL2A1 (collagen type II alpha 1 chain)

Pathways
- PI3K-Akt signaling pathway (hsa04151)
- Focal adhesion (hsa04510)
- ECM-receptor interaction (hsa04512)

Parent group
- Type II collagenopathies

Classification
- Human diseases in ICD-11 classification > 20 Developmental anomalies > Multiple developmental anomalies or syndromes > LD24  Syndromes with skeletal anomalies as a major feature

Cross-references
- ICD-11: LD24.3
- MeSH: C535766
- OMIM: 609162

References
- Hoornaert KP et al. Czech dysplasia metatarsal type: another type II collagen disorder. Eur J Hum Genet 15:1269-75 (2007) doi:10.1038/sj.ejhg.5201913
- Tzschach A et al. Czech dysplasia: report of a large family and further delineation of the phenotype. Am J Med Genet A 146A:1859-64 (2008) doi:10.1002/ajmg.a.32389
